Relations between molecules in a Homo sapiens pathway from HumanCyc.
These relations were computed from reaction records, so a cited paper may support only one of the underlying steps.

- Each of 3-sn-phosphatidyl-L-serine, phosphatidylethanolamine, ethanolaminium(1+) is consumed under control of PTDSS2 [PMID 19014349].
- L-serine zwitterion is consumed under control of PTDSS2 [PMID 9642289, 19014349].
- Each of 3-sn-phosphatidyl-L-serine, ethanolaminium(1+) is used to produce L-serine zwitterion, phosphatidylethanolamine.
- phosphatidylethanolamine is used to produce 3-sn-phosphatidyl-L-serine, ethanolaminium(1+).
- L-serine zwitterion is used to produce 3-sn-phosphatidyl-L-serine [PMID 9642289, 19014349]; ethanolaminium(1+).
- PTDSS2 controls production of 3-sn-phosphatidyl-L-serine [PMID 9642289, 19014349]; L-serine zwitterion, ethanolaminium(1+), phosphatidylethanolamine [PMID 19014349].
- 3-sn-phosphatidyl-L-serine reacts with ethanolaminium(1+).
- phosphatidylethanolamine reacts with L-serine zwitterion.

Genes (1): PTDSS2
Small molecules (4): 3-sn-phosphatidyl-L-serine; L-serine zwitterion; ethanolaminium(1+); phosphatidylethanolamine

Pathway: phosphatidylethanolamine biosynthesis III